Organism: Mus musculus
Source: UbiBrowser, known E3 ligase substrates

Substrates (2):
- Casr (calcium-sensing receptor): PMID 22199232
- Sod1 (superoxide dismutase 1, soluble): PMID 22199232

E3 family: RING
E3 ubiquitin ligase: Rnf19a (ring finger protein 19A)
